Caption: Spatial localization of functional NG2 interactions. On the apical cell surface, the T-2314 phosphorylated NG2 proteoglycan (green oval) activates α3β1 integrin (yellow dimer) signaling to promote enhanced proliferation. NG2 also promotes cell proliferation via potentiation of growth factor/growth factor receptor signaling (indicated here by red FGF and blue FGFR dimer). On leading edge lamellipodia, T-2256 phosphorylated NG2 activates α3β1 integrin signaling to promote enhanced motility. NG2-dependent integrin signaling can also enhance cell survival via the PI3K/AKT pathway. In addition, NG2 provides a linkage between the cell surface and the extracellular matrix via its interaction with type VI collagen (triple turquoise rods). Signaling pathways are shown in abbreviated format due to space consideration. Figure taken from [].
Paper: NG2 Proteoglycan Enhances Brain Tumor Progression by Promoting Beta-1 Integrin Activation in both Cis and Trans Orientations. William B. Stallcup. Cancers (Basel). 2017 Apr;9(4):31. PMC5406706, F3
Pathway figure: Spatial localization of functional NG2 interactions
